MNXR157320: Isomerization (C10:2), Mitochondrial

Reaction: (2E,7Z)-decadienoyl-CoA (MNXM744409) = 3,7-Decadienoyl Coenzyme A (MNXM744422)
Mass and charge balanced.
Compounds:
- (2E,7Z)-decadienoyl-CoA (MNXM744409; chebi:233853), C31H46N7O17P3S, charge -4, SMILES CC/C=C\CCC/C=C/C(=O)SCCNC(=O)CCNC(=O)[C@H](O)C(C)(C)COP(=O)([O-])OP(=O)([O-])OC[C@H]1O[C@@H](N2C=NC3=C2N=CN=C3N)[C@H](O)[C@@H]1OP(=O)([O-])[O-]
- 3,7-Decadienoyl Coenzyme A (MNXM744422; biggM:3decdicoa), C31H46N7O17P3S, charge -4, SMILES CC/C=C\CC/C=C\CC(=O)SCCNC(=O)CCNC(=O)[C@H](O)C(C)(C)COP(=O)([O-])OP(=O)([O-])OC[C@H]1O[C@@H](N2C=NC3=C2N=CN=C3N)[C@H](O)[C@@H]1OP(=O)([O-])[O-]

The same reaction in each source database:
- BiGG FAOXC102m (Isomerization (C10:2), Mitochondrial): 2,7-Decadienoyl Coenzyme A = 3,7-Decadienoyl Coenzyme A
- BiGG FAOXC102x (Isomerization (C10:2), Peroxisomal): 2,7-Decadienoyl Coenzyme A = 3,7-Decadienoyl Coenzyme A
